Barium Sulfate
Homo sapiens, Comparative Toxicogenomics Database, MeSH D001466

Barium Sulfate results in increased expression of protein:
- IL6 (PMID 11403239)
